acetochlor
Mus musculus, Comparative Toxicogenomics Database, MeSH C043377

Interactions in context:
- acetochlor binds to and results in increased activity of NR1I2 protein (PMID 33049310)
- acetochlor binds to and results in increased activity of PPARG protein (PMID 33049310)

Effects on cell and tissue processes:
- acetochlor results in increased lipid droplet formation, in 3T3-L1 Cells (PMID 39240656)
- acetochlor results in increased positive regulation of fat cell differentiation, in 3T3-L1 Cells (PMID 39240656)
